EC 4.2.1.179: difructose-anhydride-I synthase

Other names: bis-D-fructose 2',1:2,1'-dianhydride fructohydrolase; DFA-Iase; inulobiose hydrolase
Class: Lyases (EC 4.-.-.-) > Carbon-oxygen lyases (EC 4.2.-.-) > Hydro-lyases (EC 4.2.1.-)
Reaction catalysed:
- bis-D-fructose 2',1:2,1'-dianhydride + H2O = inulobiose
Rhea reactions: bis-D-fructose 2',1:2,1'-dianhydride + H2O = inulobiose (RHEA:15041)
Comments:
- The enzyme, studied in the fungus Aspergillus fumigatus, may participate in an inulin degradation pathway in which it converts the product of EC 4.2.2.17 to inulobiose, though in vitro activity was higher in the direction of DFA-I formation.
- Formerly EC 3.2.1.134.
